MNXR137181: Delta(3,5)-Delta(2,4)-dienoyl-CoA isomerase

Reaction: trans-3-C18-CoA (MNXM13091) = trans-2-C18-CoA (MNXM5957)
Not balanced or not checked.
Compounds:
- trans-3-C18-CoA (MNXM13091; seedM:cpd16846)
- trans-2-C18-CoA (MNXM5957; seedM:cpd16836)

The same reaction in each source database:
- ModelSEED rxn12886 (Delta(3,5)-Delta(2,4)-dienoyl-CoA isomerase; DCI1_2): trans-3-C18-CoA = trans-2-C18-CoA
